Pathway: dimethylallyl diphosphate biosynthesis
Organism: Yersinia pestis bv. Antiqua (strain Antiqua)

Class: Isoprenoid biosynthesis

Sub-pathway: dimethylallyl diphosphate from (2E)-4-hydroxy-3-methylbutenyl diphosphate
Step 1 of 1: 4-hydroxy-3-methylbut-2-enyl diphosphate reductase, gene ispH (YPA_4071), UniProt Q1C0J0, EC 1.17.7.4
  isopentenyl diphosphate + 2 oxidized [2Fe-2S]-[ferredoxin] + H2O = (2E)-4-hydroxy-3-methylbut-2-enyl diphosphate + 2 reduced [2Fe-2S]-[ferredoxin] + 2 H(+) [RHEA:24488]
  dimethylallyl diphosphate + 2 oxidized [2Fe-2S]-[ferredoxin] + H2O = (2E)-4-hydroxy-3-methylbut-2-enyl diphosphate + 2 reduced [2Fe-2S]-[ferredoxin] + 2 H(+) [RHEA:24825]
  Cofactors: [4Fe-4S] cluster
  Function: Catalyzes the conversion of 1-hydroxy-2-methyl-2-(E)-butenyl 4-diphosphate (HMBPP) into a mixture of isopentenyl diphosphate (IPP) and dimethylallyl diphosphate (DMAPP). Acts in the terminal step of the DOXP/MEP pathway for isoprenoid precursor biosynthesis.
  Evidence for the pathway: by sequence model
